# Nephrin multiprotein complex

Organism: Rattus norvegicus
Source: CORUM
Purification: pull down; fluorescence technologies; mass spectrometry studies of complexes
Reference: PMID 15994232

Subunits (7):
- Actn1 (actinin, alpha 1): Alpha-actinin-1
- Cask (calcium/calmodulin dependent serine protein kinase): Peripheral plasma membrane protein CASK
- Iqgap1 (IQ motif containing GTPase activating protein 1): Iqgap1 protein
- Magi2 (membrane associated guanylate kinase, WW and PDZ domain containing 2): Membrane-associated guanylate kinase, WW and PDZ domain-containing protein 2
- Nphs1 (NPHS1 adhesion molecule, nephrin): Nephrin
- Sptan1 (spectrin, alpha, non-erythrocytic 1): Spectrin alpha chain, non-erythrocytic 1
- Sptbn1 (spectrin, beta, non-erythrocytic 1): Beta II spectrin

Functions: single organismal cell-cell adhesion; cell-cell junction assembly; cell differentiation
